Therapeutic Influence on Important Targets Associated with Chronic Inflammation and Oxidative Stress in Cancer Treatment
Therapeutic Influence on Important Targets Associated with Chronic Inflammation and Oxidative Stress in Cancer Treatment. Margarita Neganova, et al. Cancers (Basel). 2021 Dec;13(23):6062. PMC8657135, F8

Non-oncogenic inflammation pathway and tumor-promoting inflammation. In the case of the acute phase of inflammation, inflammation is activated which occurs due to pro- and then anti-inflammatory modulators. If acute inflammation is not eliminated, pathologies with chronic inflammation develop. Chronic inflammatory or infectious conditions mediate the risk of cancer development and progression due to the activation by tumor-associated immune cells of transcription factors, mainly nuclear factor NF-κB, signal transducer and activator of transcription 3 (STAT3), and hypoxia-inducible factor (HIF1) in cells. At the same time, transcription factors coordinate the production of growth factors and various enzymes, as well as inflammatory mediators, including chemokines and cytokines, which can in turn activate the same transcription factors in inflammatory, stromal, and tumor cells, contributing to the formation of cancer-related inflammatory microenvironment. Chronic inflammation leads to mitochondrial dysfunction and a decrease in ATP synthesis, causing hyperproduction of reactive oxygen species that inhibit the activity of apoptosis regulators and CD8+ cytotoxic lymphocytes. All of these events that occur in chronic inflammation contribute to cancer progression and participate in all of the major stages of tumor development, from nucleation to metastasis and the formation of drug resistance.

Automatic matches of the figure's words to Homo sapiens gene names (unchecked): NFKB1, SOAT1, STAT1, STAT2, STAT3, STAT4, STAT6, STAT5A, STAT5B, HIF1A, EPAS1, HIF3A, ARNT, ARNT2, BMAL1, TNF, CXCL10, CXCL11, CXCL12, CXCL13, CXCL14, CXCL9, PF4, CXCL1, CXCL2, CXCL3, CXCL5, CXCL6, CXCL8, PPBP, TXNIP, MMP1, MMP2, MMP3, MMP7, MMP8, MMP9, MMP10, MMP11, MMP12, MMP13, MMP14, MMP15, MMP16, MMP17, MMP19, MMP20, MMP21, MMP23B, MMP24, MMP25, MMP26, MMP27, MMP28, ATP8A2, ANGPT1, ANGPT2, ANGPT4, AREG, BDNF, CSF1, EFNA1, EFNA2, EFNA3, EFNA4, EFNA5, EGF, EREG, FGF1, FGF10, FGF16, FGF17, FGF18, FGF19, FGF2, FGF20, FGF21, FGF22, FGF23, FGF3, FGF4, FGF5, FGF6, FGF7, FGF8, FGF9, FLT3LG, HGF, IGF1, IGF2, INS, KITLG, NGF, NTF3, NTF4, PDGFA, PDGFB, PDGFC, PDGFD, PGF, TGFA, VEGFA, VEGFB, VEGFC, VEGFD, FGF11, FGF12, FGF13, FGF14, IFNA1, CD8A, CD8B
